Dysfunctional HDL and atherosclerotic cardiovascular disease
Dysfunctional HDL and atherosclerotic cardiovascular disease. Rosenson Robert S., et al. Nat Rev Cardiol. 2016 Jan;13(1):48-60. PMC6245940, F4

HDL undergoes substantial modification during an acute-phase response. Inflammatory cytokines induce the hepatic expression of acute-phase SAA and group IIa sPLA2, which leads to the formation of HDL particles that are relatively enriched in SAA and depleted of apoA-I and phospholipid. Increased oxidative stress during inflammation generates HDL that contains oxidatively modified apoA-I. In addition, HDL remodelling during inflammation generates an abundance of triglycerides and a loss of HDL-associated proteins such as apoA-II, CETP, LCAT, PAF-AH, and PON. Results from studies investigating the effect of inflammation on steps in the reverse cholesterol transport pathway have been conflicting. During inflammation, cellular cholesterol efflux by ABCA1 and ABCG1 might be unchanged, decreased, or increased, and the uptake by SCARB1 of CEs from acute-phase HDL into the liver for subsequent excretion is either decreased or unchanged. Abbreviations: ABCA1, ATP-binding cassette transporter A1; ABCG1, ATP-binding cassette transporter G1; apoA, apolipoprotein A; CE, cholesteryl ester; CETP, cholesterol ester transfer protein; HDL, high-density lipoprotein; LCAT, lecithin-cholesterol acyltransferase; PAF-AH, platelet-activating factor acetylhydrolase; PON, paraoxonase; SAA, serum amyloid A; SCARB1, scavenger receptor class B member 1; sPLA2, secretory phospholipase A2; TG, triglyceride.

Text mining of the figure suggests these Homo sapiens genes: SCARB1, ABCG1, ABCA1, TG, CETP, LCAT
Text mining of the figure suggests these Mus musculus genes: Scarb1, Abcg1, Abca1, Tl, Saa, Tg, Lcat
